TGFBR1: pathway-derived functional interactions
Reactome functional interaction network. Organism: Homo sapiens.

TGFBR1 acts on [activation, same complex, shared input] PPP1CA.
TGFBR1 acts on [activation] AXIN1, CTNNB1, EIF2A, MAP3K7, RPS6KB1, SHC1, SPTBN1, TAB1, TAB2, XIAP.
TGFBR1 acts on [catalysis, same complex, shared input] RPS27A, UBA52, UBB, UBC.
TGFBR1 acts on and is acted on by [activation, catalysis, same complex, same reaction, shared input] TGFB1.
TGFBR1 acts on and is acted on by [activation, catalysis] TGFB2.
TGFBR1 inhibits (-) [inhibition, same complex, same reaction, shared input] PML.
TGFBR1 inhibits (-) [inhibition, same complex, shared input] CAV1.
TGFBR1 inhibits (-) and is acted on by [activation, inhibition, same complex, same reaction, shared input] ZFYVE9.
TGFBR1 inhibits and is inhibited by (-) [inhibition, same complex, shared input] FKBP1A.
TGFBR1 is acted on by [activation, catalysis, inhibition, same complex, same reaction, shared input] TGFBR2.
TGFBR1 is acted on by [activation, catalysis, inhibition, shared input] TGFBR3.
TGFBR1 is acted on by [activation, expression control, inhibition, same complex, shared input] SMAD7.
TGFBR1 is acted on by [activation] PDPK1.
TGFBR1 is functionally linked, without direction, to [activation, inhibition, same complex, same reaction, shared input] SMAD2, SMAD3.
TGFBR1 is functionally linked, without direction, to [activation, inhibition, same complex, shared input] STRAP.
TGFBR1 is functionally linked, without direction, to [activation, inhibition] SMAD1, SMAD5, SMAD9.
TGFBR1 is functionally linked, without direction, to [same complex, same reaction, shared input] ACVRL1, BAMBI, ENG.
TGFBR1 is functionally linked, without direction, to [same complex, shared input] ARHGEF18, CGN, CSNK2B, DYNLRB1, F11R, GPC1, ITGAV, ITGB8, NEDD4L, PARD3, PARD6A, PPP1CB, PPP1CC, PPP1R15A, PPP2R2A, PRKCZ, RHOA, SMURF1, SMURF2, TGFB3, UCHL5, USP15, WWP1, YAP1.
TGFBR1 is functionally linked, without direction, to [same complex] DAB2, DAXX, OCLN, SMAD4, TGFBRAP1, ZFYVE16.
TGFBR1 is functionally linked, without direction, to [same reaction] CAMK2A, PPP2CA, PPP2CB.